Pathway figure: TGFB signaling pathways in EMT
Paper: TGFβ signaling networks in ovarian cancer progression and plasticity. Asha Kumari, et al. Clin Exp Metastasis. 2021;38(2):139-161. PMC7987693, F1
Automatic matches of the figure's words to Homo sapiens gene names (unchecked): LAP, TRAF6, GRB2, SMAD7, CDC42, RAC1, RHOA, SMAD2, SMAD4, PAK2, MTOR, CTNNB1, MMP9, MMP2, CDH2, CDH1, ZEB2, ZEB1, H19, MALAT1

Caption: TGFβ signaling pathways in EMT. Cleavage of the pro-domain latency-associated peptide (LAP) releases active TGFβ that can bind cell surface receptors. Cell surface receptors include the Type III receptor (TGFβRIII/betaglycan), Type II receptor (TGFβRII) and the Type I receptor (TGFβRI) (also see Table ). TGFβ elicits cellular responses by forming ligand-receptor ternary complexes. Constitutively active TGFβRII transphosphorylates TGFβRI on Ser-thr residues, activating its kinase activity, which in turn phosphorylates SMAD2/3 (blue). Phosphorylated SMAD2/3 forms heterocomplexes (heterotrimeric or dimeric) with SMAD4 and accumulates in the nucleus to regulate expression of genes associated with EMT. SMAD7 (red) terminates signaling by increasing turnover of the kinase receptors. TGFβ also mediates cellular responses via alternate signaling pathways including (from L-R) TAK1 activation by TGFβRI mediated TRAF6 ubiquitination that can induce NF-κB, JNK, p38MAP kinase signaling; induction of PI3K and AKT-mTOR signaling; TGFβ also regulates the WNT/β-catenin pathway via AKT inhibition of GSK-3β, releasing β-catenin for nuclear accumulation; TGFβ induces activation of RhoA-ROCK signaling; activates MEK/ERK pathway via phosphorylation of ShcA by TGFβRI leading to Ras activation and downstream MAP Kinases; TGFβ promotes interaction between CDC42/RAC1 and PAK2. Activation of TGFβ signaling either via SMAD or alternate pathways can induce expression of several EMT-TFs such as TWIST, SNAIL, ZEB to promote EMT and lead to repression of E-Cadherin. miRNAs and lncRNAs also play a role in TGFβ mediated EMT by either inhibiting or stimulating EMT. miR-34a, -324-5p antagonizes TGFβ-SMAD induction of EMT whereas miR-155, −9, −10b, −181a activate EMT
